Organism: Homo sapiens
Type: enzyme
EC: 4.3.1.17, 4.3.1.19
Location: Cytoplasm
General function: Involved in catalytic activity
Domains: PALP (PF00291)

Reactions
reaction R00220 (experimental data)
reaction R00590 (experimental data)

Associated metabolites
Pyridoxal 5'-phosphate; L-Serine (PMID 17139284, 17016423, 14688104, 4377655, 500557); 2-Aminoacrylic acid; Pyruvic acid; Ammonia; Water; L-Threonine; 2-Ketobutyric acid

Pathways
3-Phosphoglycerate dehydrogenase deficiency (SMP00721); Cysteine and methionine metabolism (map00270); Dihydropyrimidine Dehydrogenase Deficiency (DHPD) (SMP00179); Dimethylglycine Dehydrogenase Deficiency (SMP00484); Dimethylglycine Dehydrogenase Deficiency (SMP00242); gluconeogenesis; Glycine, serine and threonine metabolism (map00260); Glycine, serine and threonine metabolism (map00260); Hyperglycinemia, non-ketotic (SMP00485); Nitrogen metabolism (map00910); Non Ketotic Hyperglycinemia (SMP00223); Sarcosinemia (SMP00244); Threonine and 2-Oxobutanoate Degradation (SMP00452)

Gene Ontology
Biological process: gluconeogenesis; L-serine catabolic process; pyruvate biosynthetic process
Cellular component: mitochondrion
Function: pyridoxal phosphate binding; cofactor binding; catalytic activity; binding
Molecular function: L-threonine ammonia-lyase activity; L-serine ammonia-lyase activity; protein homodimerization activity; pyridoxal phosphate binding
Process: metabolic process; cellular amino acid and derivative metabolic process; cellular metabolic process; cellular amino acid metabolic process

References
PMID 14702039, PMID 2674117, PMID 18342636, PMID 14646100

Protein: L-serine dehydratase/L-threonine deaminase (gene SDS, UniProt P20132, HMDBP00671, locus 12q24.13); also called L-serine deaminase, L-threonine dehydratase, SDH, TDH